MNXR198508: 3-oxo-arachidoyl-CoA reductase

Reaction: 3-oxoeicosanoyl-CoA (MNXM1104443) + H(+) (MNXM1) + NADPH (MNXM738702) = (3R)-hydroxyeicosanoyl-CoA (MNXM1363909) + NADP(+) (MNXM5)
Mass and charge balanced.
Compounds:
- 3-oxoeicosanoyl-CoA (MNXM1104443; chebi:65115), C41H68N7O18P3S, charge -4, SMILES CCCCCCCCCCCCCCCCCC(=O)CC(=O)SCCNC(=O)CCNC(=O)[C@H](O)C(C)(C)COP(=O)([O-])OP(=O)([O-])OC[C@H]1O[C@@H](N2C=NC3=C2N=CN=C3N)[C@H](O)[C@@H]1OP(=O)([O-])[O-]
- H(+) (MNXM1; mnx:PROTON), H, charge 1, SMILES [H+]
- NADPH (MNXM738702; chebi:57783), C21H26N7O17P3, charge -4, SMILES NC(=O)C1=CN([C@@H]2O[C@H](COP(=O)([O-])OP(=O)([O-])OC[C@H]3O[C@@H](N4C=NC5=C4N=CN=C5N)[C@H](OP(=O)([O-])[O-])[C@@H]3O)[C@@H](O)[C@H]2O)C=CC1
- (3R)-hydroxyeicosanoyl-CoA (MNXM1363909; chebi:76373), C41H70N7O18P3S, charge -4, SMILES CCCCCCCCCCCCCCCCC[C@@H](O)CC(=O)SCCNC(=O)CCNC(=O)[C@H](O)C(C)(C)COP(=O)([O-])OP(=O)([O-])OC[C@H]1O[C@@H](N2C=NC3=C2N=CN=C3N)[C@H](O)[C@@H]1OP(=O)([O-])[O-]
- NADP(+) (MNXM5; chebi:58349), C21H25N7O17P3, charge -3, SMILES NC(=O)C1=CC=C[N+]([C@@H]2O[C@H](COP(=O)([O-])OP(=O)([O-])OC[C@H]3O[C@@H](N4C=NC5=C4N=CN=C5N)[C@H](OP(=O)([O-])[O-])[C@@H]3O)[C@@H](O)[C@H]2O)=C1
EC numbers: 1.1.1.-; 1.1.1.330 (very-long-chain 3-oxoacyl-CoA reductase)

The same reaction in each source database:
- MetaCyc RXN-13298: (3R)-3-hydroxy-arachidoyl-CoA + NADP+ <= 3-oxoicosanoyl-CoA + NADPH + H+
- Rhea 39171: 3-oxoeicosanoyl-CoA + NADPH + H(+) = (3R)-hydroxyeicosanoyl-CoA + NADP(+)
- ModelSEED rxn23534 (3-oxo-arachidoyl-CoA reductase; RXN-13298.c): NADP + (3R)-3-hydroxy-arachidoyl-CoA = NADPH + H+ + 3-oxo-arachidoyl-CoA
- ModelSEED rxn23561 (3-oxo-arachidoyl-CoA reductase; RXN-13298.v): NADP + (3R)-3-hydroxy-arachidoyl-CoA = NADPH + H+ + 3-oxo-arachidoyl-CoA
